A glycan

Properties
* Mass: 470.4 (Cer)
* Composition: (Gal)1 (Glc)1 (LFuc)1 (Cer)1

Name of this glycan: (Gal)1 (Glc)1 (LFuc)1 (Cer)1
KEGG glycan G07909

Cross-references
* CCSD
* GlyTouCan: G16348WN
* JCGGDB: JCGG-STR001675
